Possible Homo sapiens genes, matched automatically to the figure's text: LINC00355, RNF43, HNRNPA2B1, HMGA2, LINC00665, ABCB1, SOCS1, STAT3, MTOR, HGF, EGFR, GREM2

Caption: Exosomes between urinary system tumours and cancer‐associated fibroblasts (CAFs). Exosomes are important communication tools between CAFs and urinary system tumours. CAFs can encapsulate various signalling molecules in exosomes and deliver them to tumour cells to exert their effects. For instance, miR‐181d‐5p secreted by CAFs can directly suppress the expression of RNF43 in renal cell carcinoma (RCC) and activate the Wnt/β‐catenin signalling pathway, thus promoting the stemness and progression of tumours. CAFs can also secrete LINC00355, which competitively bind to miR‐15a‐5p in bladder cancer (BCa), leading to upregulation of high mobility group AT‐hook 2 (HMGA2). It can also bind to miR‐34b‐5p, increase the expression of its target gene ABCB1 and enhance the chemoresistance of BCa cells to cisplatin. miR‐146a‐5p released by CAFs targets suppressor of cytokine signalling 1 (SOCS1) and mechanistic target of rapamycin (mTOR) in BCa, leading to the activation of STAT3. miR‐146a‐5p has also been found to play a role in prostate cancer (PCa), where it can target the epidermal growth factor receptor (EGFR)/extracellular signal‐regulated kinase (ERK) pathway, affect epithelial–mesenchymal transition (EMT) and reduce the migration and invasion of PCa cells. CAFs secrete miR‐432‐5p, which targets GREM2 through the transforming growth factor beta (TGF‐β) pathway and promotes PCa resistance to taxanes. Similarly, tumour cells can also secrete exosomes that act on CAFs. RCC cells secrete circEHD2 vesicles that promote the activation of CAFs and interleukin (IL)‐6 secretion, thereby promoting the metastasis of RCC. LINC00665 secreted by BCa cells activates the classical TGF‐β signalling pathway, transforming fibroblasts into CAFs, stimulating CAFs to secrete hepatocyte growth factor (HGF), promoting lymphangiogenesis and lymphatic metastasis of BCa and ultimately leading to chemotherapy resistance
Paper: The role of cancer‐associated fibroblasts in the tumour microenvironment of urinary system. Ri Hong, et al. Clin Transl Med. 2025 Apr;15(4). PMC11975626, F4
Pathway figure: Exosomes between urinary system tumours and cancer‐associated fibroblasts (CAFs)
